A KEGG reference pathway (all organisms)

## Reactions
* L-Selenocysteine => L-Alanine + Hydrogen selenide. Reaction R03599: L-Selenocysteine + Reduced acceptor <=> Hydrogen selenide + L-Alanine + Acceptor [EC 4.4.1.16]. Catalysed by selenocysteine lyase (SCLY, K01763); cysteine desulfurase / selenocysteine lyase (sufS, K11717). Genes: human SCLY; Arabidopsis CPNIFS; E. coli sufS.
* Hydrogen selenide => Selenophosphoric acid. Reaction R03595: ATP + Hydrogen selenide + H2O <=> AMP + Selenophosphoric acid + Orthophosphate [EC 2.7.9.3]. Catalysed by selenide, water dikinase (selD, SEPHS, K01008). Genes: human SEPHS2, SEPHS1; E. coli selD.
* L-Seryl-tRNA(Sec) + Selenophosphoric acid => L-Selenocysteinyl-tRNA(Sec). Reaction R08219: L-Seryl-tRNA(Sec) + Selenophosphoric acid <=> L-Selenocysteinyl-tRNA(Sec) + Orthophosphate [EC 2.9.1.1]. Catalysed by L-seryl-tRNA(Ser) seleniumtransferase (selA, K01042). Genes: E. coli selA.
* O-Phosphoseryl-tRNA(Sec) + Selenophosphoric acid => L-Selenocysteinyl-tRNA(Sec). Reaction R08224: O-Phosphoseryl-tRNA(Sec) + Selenophosphoric acid + H2O <=> L-Selenocysteinyl-tRNA(Sec) + 2 Orthophosphate [EC 2.9.1.2]. Catalysed by O-phospho-L-seryl-tRNASec:L-selenocysteinyl-tRNA synthase (SEPSECS, K03341). Genes: human SEPSECS.
* Hydrogen selenide <=> Methaneselenol. Reaction R09371: S-Adenosyl-L-methionine + Hydrogen selenide <=> S-Adenosyl-L-homocysteine + Methaneselenol [EC 2.1.1.-].
* Methaneselenol <=> Dimethyl selenide. Reaction R09369: S-Adenosyl-L-methionine + Methaneselenol <=> S-Adenosyl-L-homocysteine + Dimethyl selenide [EC 2.1.1.-].
* Dimethyl selenide <=> Trimethylselenonium. Reaction R09370: S-Adenosyl-L-methionine + Dimethyl selenide <=> S-Adenosyl-L-homocysteine + Trimethylselenonium [EC 2.1.1.96]. Catalysed by methyltransferase (INMT, TEMT, K00562). Genes: human INMT.
* Selenate => Adenylyl selenate. Reaction R04929: ATP + Selenate <=> Diphosphate + Adenylyl selenate [EC 2.7.7.4]. Catalysed by bifunctional enzyme CysN/CysC (cysNC, K00955); sulfate adenylyltransferase subunit 1 (cysN, K00956); sulfate adenylyltransferase subunit 2 (cysD, K00957); sulfate adenylyltransferase (sat, met3, K00958); 3'-phosphoadenosine 5'-phosphosulfate synthase (PAPSS, K13811). Genes: human PAPSS2, PAPSS1; budding yeast MET3; Arabidopsis APS2, APS1, APS3, APS4; E. coli cysN, cysD.
* L-Selenocysteine => Se-Methyl-L-selenocysteine. Reaction R04931: L-Selenocysteine + S-Adenosyl-L-methionine <=> Se-Methyl-L-selenocysteine + S-Adenosyl-L-homocysteine [EC 2.1.1.9]. Enzyme: thiol S-methyltransferase.
* Se-Methyl-L-selenocysteine => Methaneselenol. Reaction R09366: Se-Methyl-L-selenocysteine + H2O <=> Pyruvate + Ammonia + Methaneselenol [EC 4.4.1.1, 4.4.1.13]. Catalysed by kynurenine---oxoglutarate transaminase / cysteine-S-conjugate beta-lyase / glutamine---phenylpyruvate transaminase (CCBL, K00816); cystathionine gamma-lyase (CTH, K01758). Genes: human KYAT3, KYAT1, CTH; budding yeast CYS3.
* Se-Methyl-L-selenocysteine => Methylselenopyruvate. Reaction R09373: Se-Methyl-L-selenocysteine + 4-Methylthio-2-oxobutanoic acid <=> Methylselenopyruvate + L-Methionine [EC 2.6.1.-]. Catalysed by kynurenine---oxoglutarate transaminase / cysteine-S-conjugate beta-lyase / glutamine---phenylpyruvate transaminase (CCBL, K00816). Genes: human KYAT3, KYAT1.
* L-Selenocysteine => L-Selenocystathionine. Reaction R04944: O-Phosphorylhomoserine + L-Selenocysteine <=> L-Selenocystathionine + Orthophosphate [EC 2.5.1.48]. Catalysed by cystathionine gamma-synthase (metB, K01739). Genes: budding yeast STR2, HSU1, YML082W; Arabidopsis AT1G33320, MTO1; E. coli metB.
* L-Selenocystathionine => Selenohomocysteine. Reaction R04941: L-Selenocystathionine + H2O <=> Selenohomocysteine + Ammonia + Pyruvate [EC 4.4.1.13]. Catalysed by kynurenine---oxoglutarate transaminase / cysteine-S-conjugate beta-lyase / glutamine---phenylpyruvate transaminase (CCBL, K00816); cysteine-S-conjugate beta-lyase (metC, K01760); cysteine-S-conjugate beta-lyase (patB, malY, K14155). Genes: human KYAT3, KYAT1; budding yeast IRC7, STR3; Arabidopsis CBL; E. coli metC, malY.
* Selenohomocysteine => L-Selenomethionine. Reaction R09365: Selenohomocysteine + 5-Methyltetrahydropteroyltri-L-glutamate <=> L-Selenomethionine + Tetrahydropteroyltri-L-glutamate [EC 2.1.1.13, 2.1.1.14]. Catalysed by 5-methyltetrahydrofolate--homocysteine methyltransferase (metH, MTR, K00548); 5-methyltetrahydropteroyltriglutamate--homocysteine methyltransferase (metE, K00549); methionine synthase / methylenetetrahydrofolate reductase (NADH) (yitJ, K24042). Genes: human MTR; budding yeast MET6; Arabidopsis MS2, ATMS1, MS3; E. coli metH, metE.
* L-Selenomethionine => Methaneselenol. Reaction R04770: L-Selenomethionine + H2O <=> Methaneselenol + Ammonia + 2-Oxobutanoate [EC 4.4.1.1, 4.4.1.11]. Catalysed by cystathionine gamma-lyase (CTH, K01758); methionine-gamma-lyase (K01761). Genes: human CTH; budding yeast CYS3; Arabidopsis MGL.
* L-Selenomethionine <=> Se-Methylselenomethionine. Reaction R04772: S-Adenosyl-L-methionine + L-Selenomethionine <=> S-Adenosyl-L-homocysteine + Se-Methylselenomethionine [EC 2.1.1.12]. Catalysed by methionine S-methyltransferase (K08247). Genes: Arabidopsis MMT.
* L-Selenomethionine => Selenomethionyl-tRNA(Met). Reaction R04773: ATP + L-Selenomethionine + tRNA(Met) <=> AMP + Diphosphate + Selenomethionyl-tRNA(Met) [EC 6.1.1.10]. Catalysed by methionyl-tRNA synthetase (MARS, metG, K01874). Genes: human MARS1, MARS2; budding yeast MSM1, MES1; Arabidopsis OVA1, AT4G13780; E. coli metG.
* L-Selenocysteine => L-Selenocystathionine. Reaction R04946: O-Succinyl-L-homoserine + L-Selenocysteine <=> L-Selenocystathionine + Succinate [EC 2.5.1.48]. Catalysed by cystathionine gamma-synthase (metB, K01739). Genes: budding yeast STR2, HSU1, YML082W; Arabidopsis AT1G33320, MTO1; E. coli metB.
* Selenate => Selenite. Reaction R07229: Selenite + H2O + Ferricytochrome c <=> Selenate + Ferrocytochrome c [EC 1.97.1.9]. Catalysed by Tat-targeted selenate reductase subunit YnfE (ynfE, K07309); Tat-targeted selenate reductase subunit YnfF (ynfF, K07310); putative selenate reductase (ygfK, K12527); putative selenate reductase molybdopterin-binding subunit (xdhD, K12528); putative selenate reductase FAD-binding subunit (ygfM, K12529); selenate/chlorate reductase subunit alpha (serA, clrA, K17050); selenate/chlorate reductase subunit beta (serB, clrB, K17051); selenate/chlorate reductase subunit gamma (serC, clrC, K17052). Genes: E. coli ynfE, ynfF, ygfK, xdhD, ygfM.
* Selenite => Hydrogen selenide. Reaction R03596: Hydrogen selenide + 3 NADP+ + 3 H2O <=> Selenite + 3 NADPH + 5 H+ [EC 1.8.1.9]. Catalysed by thioredoxin reductase (NADPH) (trxB, TRR, K00384); thioredoxin reductase (NADPH) (TXNRD, K22182). Genes: human TXNRD2, TXNRD3, TXNRD1; budding yeast TRR1, TRR2; Arabidopsis NTRA, NTRC, NTRB; E. coli trxB.
* Selenite => Selenodiglutathione. Reaction R09367: Selenite + 4 Glutathione + 2 H+ <=> Selenodiglutathione + Glutathione disulfide + 3 H2O. Non-enzymatic.
* Selenodiglutathione => Glutathioselenol. Reaction R09368: Selenodiglutathione + Glutathione <=> Glutathioselenol + Glutathione disulfide. Non-enzymatic.
* L-Seryl-tRNA(Sec) => O-Phosphoseryl-tRNA(Sec). Reaction R08223: L-Seryl-tRNA(Sec) + ATP <=> O-Phosphoseryl-tRNA(Sec) + ADP [EC 2.7.1.164]. Catalysed by O-phosphoseryl-tRNA(Sec) kinase (PSTK, K10837). Genes: human PSTK.
* Methylselenic acid => Methaneselenol. Reaction R09372: 2 NADPH + 2 H+ + Methylselenic acid <=> 2 NADP+ + 2 H2O + Methaneselenol [EC 1.8.1.9]. Catalysed by thioredoxin reductase (NADPH) (trxB, TRR, K00384); thioredoxin reductase (NADPH) (TXNRD, K22182). Genes: human TXNRD2, TXNRD3, TXNRD1; budding yeast TRR1, TRR2; Arabidopsis NTRA, NTRC, NTRB; E. coli trxB.
* Selenate => Selenite. Reaction R13388: p-Benzoquinone + Selenite + H2O + 2 H+ <=> Hydroquinone + Selenate [EC 1.97.1.14]. Catalysed by selenate reductase (quinol) subunit A (srdA, K27874); selenate reductase (quinol) subunit B (srdB, K27875); selenate reductase (quinol) subunit C (srdC, K27876).

## Other compounds on the map
* Protein (C00017)
* gamma-Glutamyl-Se-methylselenocysteine (C05695)
* 1-Methylseleno-N-acetyl-D-galactosamine (C18893)
* Methylselenocysteine Se-oxide (C18905)

This pathway is Selenocompound metabolism.
KEGG reference pathway map00450
Class: Metabolism > Metabolism of other amino acids

## References
* Hoefig CS et al. Comparison of different selenocompounds with respect to nutritional value vs. toxicity using liver cells in culture. J Nutr Biochem 22:945-55 (2011) doi:10.1016/j.jnutbio.2010.08.006
* McKenzie MJ et al. Accumulation of an organic anticancer selenium compound in a transgenic Solanaceous species shows wider applicability of the selenocysteine methyltransferase transgene from selenium hyperaccumulators. Transgenic Res 18:407-24 (2009) doi:10.1007/s11248-008-9233-0
* Pinto JT et al. Chemopreventive mechanisms of alpha-keto acid metabolites of naturally occurring organoselenium compounds. Amino Acids 41:29-41 (2011) doi:10.1007/s00726-010-0578-3
* Suzuki KT et al. Selenocysteine beta-lyase and methylselenol demethylase in the metabolism of Se-methylated selenocompounds into selenide. Biochim Biophys Acta 1770:1053-61 (2007) doi:10.1016/j.bbagen.2007.03.007
* Gromer S and Gross JH. Methylseleninate is a substrate rather than an inhibitor of mammalian thioredoxin reductase. Implications for the antitumor effects of selenium. J Biol Chem 277:9701-6 (2002) doi:10.1074/jbc.M109234200
* PubMed ids linked to this entry: 11782468, 17451884, 19051051, 20383543, 21190829
